MNXR179637: SucThioK

Reaction: succinyl-CoA [side 1] + ADP [side 1] + phosphate [side 1] = succinate [side 2] + ATP [side 1] + CoA [side 2]
Mass and charge balanced. Transport between compartments.
Compounds:
- succinyl-CoA (MNXM1104774; chebi:57292), C25H35N7O19P3S, charge -5, SMILES CC(C)(COP(=O)([O-])OP(=O)([O-])OC[C@H]1O[C@@H](N2C=NC3=C2N=CN=C3N)[C@H](O)[C@@H]1OP(=O)([O-])[O-])[C@@H](O)C(=O)NCCC(=O)NCCSC(=O)CCC(=O)[O-]
- ADP (MNXM40333; chebi:456216), C10H12N5O10P2, charge -3, SMILES NC1=NC=NC2=C1N=CN2[C@@H]1O[C@H](COP(=O)([O-])OP(=O)([O-])[O-])[C@@H](O)[C@H]1O
- phosphate (MNXM9; chebi:43474), HO4P, charge -2, SMILES [H]OP(=O)([O-])[O-]
- succinate (MNXM25; chebi:30031), C4H4O4, charge -2, SMILES O=C([O-])CCC(=O)[O-]
- ATP (MNXM3; chebi:30616), C10H12N5O13P3, charge -4, SMILES NC1=NC=NC2=C1N=CN2[C@@H]1O[C@H](COP(=O)([O-])OP(=O)([O-])OP(=O)([O-])[O-])[C@@H](O)[C@H]1O
- CoA (MNXM727276; chebi:57287), C21H32N7O16P3S, charge -4, SMILES CC(C)(COP(=O)([O-])OP(=O)([O-])OC[C@H]1O[C@@H](N2C=NC3=C2N=CN=C3N)[C@H](O)[C@@H]1OP(=O)([O-])[O-])[C@@H](O)C(=O)NCCC(=O)NCCS

The same reaction in each source database:
- ModelSEED rxn31087 (SucThioK): ADP [inside] + Phosphate [inside] + Succinyl-CoA [inside] = ATP [inside] + CoA [outside] + Succinate [outside]
